Curated chemical-gene interactions, Comparative Toxicogenomics Database (part 4 of 4)
Organism: Rattus norvegicus

- isoquercitrin analog inhibits the reaction [the compound results in increased expression of OTX2 mRNA] (PMID 31068541)
- Thioctic Acid inhibits the reaction [the compound results in increased expression of OTX2 mRNA] (PMID 31068541)
- xiaoluowan inhibits the reaction [the compound results in increased expression of PIK3CA protein] (PMID 35101570)
- haizao yuhu inhibits the reaction [the compound results in increased expression of and results in increased phosphorylation of PIK3R1 protein] (PMID 37295576)
- haizao yuhu inhibits the reaction [the compound results in increased expression of PIK3R1 mRNA] (PMID 37295576)
- haizao yuhu inhibits the reaction [the compound results in increased expression of PIK3R1 protein] (PMID 37295576)
- Vitamin E inhibits the reaction [the compound results in decreased activity of PON1 protein] (PMID 15386442)
- [Thioctic Acid co-treated with the compound] results in increased expression of RELN mRNA (PMID 31068541)
- thymoquinone inhibits the reaction [the compound results in decreased expression of SIRT1 mRNA] (PMID 36506574)
- thymoquinone inhibits the reaction [the compound results in decreased expression of SIRT1 protein] (PMID 36506574)
- the compound inhibits the reaction [Aminopropionitrile results in increased phosphorylation of SMAD2 protein] (PMID 33462684)
- 2-(2-amino-3-methoxyphenyl)-4H-1-benzopyran-4-one inhibits the reaction [the compound results in increased expression of STAR protein] (PMID 20924043)
- the compound inhibits the reaction [Estradiol results in increased expression of STAR mRNA] (PMID 35871495)
- [Thioctic Acid co-treated with the compound] results in increased expression of TGFB2 mRNA (PMID 31068541)
- Triiodothyronine inhibits the reaction [the compound results in decreased expression of THRA mRNA] (PMID 29796989)
- syringic acid inhibits the reaction [the compound results in increased expression of TNF protein] (PMID 34047416)
- thymoquinone inhibits the reaction [the compound results in increased expression of TNF mRNA] (PMID 36506574)
- thymoquinone inhibits the reaction [the compound results in increased expression of TNF protein] (PMID 36506574)
- Thyroxine inhibits the reaction [the compound results in increased expression of TNF protein] (PMID 34047416)
- Triiodothyronine inhibits the reaction [the compound results in increased expression of TNF mRNA] (PMID 29796989)
- [the compound results in decreased activity of TPO protein] which results in decreased chemical synthesis of and results in decreased abundance of Thyroxine (PMID 28973696)
- haizao yuhu inhibits the reaction [the compound results in increased expression of TSHB protein] (PMID 37295576)
- syringic acid inhibits the reaction [the compound results in increased expression of TSHB protein] (PMID 34047416)
- Thyroxine inhibits the reaction [the compound results in increased expression of TSHB protein] (PMID 34047416)
- isoquercitrin analog inhibits the reaction [the compound results in increased expression of TXN1 mRNA] (PMID 31068541)
- Thioctic Acid inhibits the reaction [the compound results in increased expression of TXN1 mRNA] (PMID 31068541)
- haizao yuhu inhibits the reaction [the compound results in increased expression of VEGFA mRNA] (PMID 37295576)
- haizao yuhu inhibits the reaction [the compound results in increased expression of VEGFA protein] (PMID 37295576)
- Thyroxine inhibits the reaction [the compound results in increased expression of VEGFA protein] (PMID 35101570)
- xiaoluowan inhibits the reaction [the compound results in increased expression of VEGFA protein] (PMID 35101570)

Effects on cell and tissue processes:
- the compound results in increased aggressive behavior (PMID 31068541)
- the compound results in increased apoptotic process, in Thyroid Gland (PMID 10718548)
- [[the compound results in decreased thyroid hormone generation] which results in decreased brain development] which results in decreased learning, in Brain (PMID 27216871)
- the compound results in decreased calcium-dependent ATPase activity, in Testis, Mitochondria (PMID 29896988)
- the compound results in increased cell population proliferation, in Sertoli Cells (PMID 7531505, 7819453)
- the compound results in increased cell population proliferation, in Thyroid Epithelial Cells (PMID 39441382)
- the compound results in decreased central nervous system neuron development, in Brain (PMID 28973696)
- the compound results in increased chemical synaptic transmission, in CA1 Region, Hippocampal (PMID 12933695)
- the compound affects cholesterol metabolic process, in Liver (PMID 34047416)
- [the compound affects cholesterol metabolic process] which results in increased abundance of Cholesterol, in Liver (PMID 34047416)
- syringic acid inhibits the reaction [[the compound affects cholesterol metabolic process] which results in increased abundance of Cholesterol], in Liver (PMID 34047416)
- Thyroxine inhibits the reaction [[the compound affects cholesterol metabolic process] which results in increased abundance of Cholesterol], in Liver (PMID 34047416)
- the compound results in increased cysteine metabolic process, in Thyroid Gland (PMID 39441382)
- [the compound results in increased cysteine metabolic process] which results in increased abundance of Cysteine, in Thyroid Gland (PMID 39441382)
- the compound affects dentate gyrus development, in Hippocampus (PMID 33150595)
- [isoquercitrin analog co-treated with the compound] affects feeding behavior (PMID 31068541)
- the compound affects feeding behavior (PMID 31068541)
- [Thioctic Acid co-treated with the compound] affects feeding behavior (PMID 31068541)
- the compound results in decreased forebrain neuron development, in Dentate Gyrus, Interneurons (PMID 22987596)
- the compound affects generation of ovulation cycle rhythm (PMID 27902923)
- [the compound affects glucose homeostasis] which results in increased abundance of Glucose, in Serum (PMID 34234489)
- thymoquinone inhibits the reaction [[the compound affects glucose homeostasis] which results in increased abundance of Glucose], in Serum (PMID 34234489)
- the compound results in increased glutamine metabolic process, in Thyroid Gland (PMID 39441382)
- [the compound results in increased glutamine metabolic process] which results in increased abundance of Glutamine, in Thyroid Gland (PMID 39441382)
- [the compound co-treated with Fructose] results in decreased glutathione biosynthetic process, in Blood (PMID 25882089)
- the compound results in decreased glutathione biosynthetic process, in Blood (PMID 25882089)
- the compound affects glutathione metabolic process, in Liver (PMID 34047416)
- [the compound affects glutathione metabolic process] which results in decreased abundance of Glutathione, in Liver (PMID 34047416)
- the compound inhibits the reaction [[Hydrogen Peroxide co-treated with Enzymes and Coenzymes] promotes the reaction [Flutamide affects glutathione metabolic process]], in Hepatocytes, Cells, Cultured (PMID 25371773)
- the compound inhibits the reaction [[Hydrogen Peroxide co-treated with Enzymes and Coenzymes] promotes the reaction [[Flutamide affects glutathione metabolic process] which results in decreased abundance of Glutathione]], in Hepatocytes, Cells, Cultured (PMID 25371773)
- syringic acid inhibits the reaction [[the compound affects glutathione metabolic process] which results in decreased abundance of Glutathione], in Liver (PMID 34047416)
- Thyroxine inhibits the reaction [[the compound affects glutathione metabolic process] which results in decreased abundance of Glutathione], in Liver (PMID 34047416)
- [the compound co-treated with Fructose] results in decreased glutathione peroxidase activity, in Erythrocytes (PMID 25882089)
- the compound results in decreased glutathione peroxidase activity, in Erythrocytes (PMID 25882089)
- the compound results in decreased glutathione peroxidase activity, in Liver (PMID 34047416)
- the compound results in increased glutathione peroxidase activity, in Heart Ventricles (PMID 23921912)
- syringic acid inhibits the reaction [the compound results in decreased glutathione peroxidase activity], in Liver (PMID 34047416)
- Thyroxine inhibits the reaction [the compound results in decreased glutathione peroxidase activity], in Liver (PMID 34047416)
- the compound affects glutathione transferase activity, in Placenta (PMID 36038036)
- the compound results in increased homocysteine metabolic process, in Thyroid Gland (PMID 39441382)
- [the compound results in increased homocysteine metabolic process] which results in increased abundance of Homocysteine, in Thyroid Gland (PMID 39441382)
- the compound results in increased inflammatory response, in Liver (PMID 34047416)
- syringic acid inhibits the reaction [the compound results in increased inflammatory response], in Liver (PMID 34047416)
- Thyroxine inhibits the reaction [the compound results in increased inflammatory response], in Liver (PMID 34047416)
- [the compound affects insulin metabolic process] which results in decreased abundance of Insulin, in Serum (PMID 34234489)
- thymoquinone inhibits the reaction [[the compound affects insulin metabolic process] which results in decreased abundance of Insulin], in Serum (PMID 34234489)
- the compound results in increased kynurenic acid biosynthetic process, in Frontal Lobe (PMID 32663543)
- the compound results in increased kynurenic acid biosynthetic process, in Hippocampus (PMID 32663543)
- the compound results in increased kynurenic acid biosynthetic process, in Corpus Striatum (PMID 32663543)
- Thyroxine inhibits the reaction [the compound results in increased kynurenic acid biosynthetic process], in Frontal Lobe (PMID 32663543)
- Thyroxine inhibits the reaction [the compound results in increased kynurenic acid biosynthetic process], in Hippocampus (PMID 32663543)
- Thyroxine inhibits the reaction [the compound results in increased kynurenic acid biosynthetic process], in Corpus Striatum (PMID 32663543)
- the compound results in decreased learning, in Brain (PMID 27216871)
- Dimethyl Fumarate inhibits the reaction [the compound affects learning or memory] (PMID 35869475)
- the compound affects learning or memory (PMID 35869475)
- the compound results in decreased learning or memory (PMID 27233481)
- Thyroxine inhibits the reaction [the compound results in decreased learning or memory] (PMID 27233481)
- the compound affects lipid catabolic process, in Liver (PMID 34047416)
- [the compound affects lipid catabolic process] which results in increased abundance of Malondialdehyde, in Liver (PMID 34047416)
- [the compound co-treated with Fructose] results in increased lipid catabolic process, in Liver (PMID 25882089)
- the compound results in increased lipid catabolic process, in Liver (PMID 25882089, 26459835)
- syringic acid inhibits the reaction [[the compound affects lipid catabolic process] which results in increased abundance of Malondialdehyde], in Liver (PMID 34047416)
- Thyroxine inhibits the reaction [[the compound affects lipid catabolic process] which results in increased abundance of Malondialdehyde], in Liver (PMID 34047416)
- the compound results in increased locomotion involved in locomotory behavior (PMID 31068541)
- the compound inhibits the reaction [2,2'-azobis(2-amidinopropane) results in increased membrane lipid catabolic process], in Erythrocytes, Cell Membrane (PMID 1991336)
- [Vitamin E co-treated with Curcumin co-treated with the compound] results in increased membrane lipid catabolic process, in Mitochondria, Liver (PMID 19174171)
- the compound affects memory (PMID 29796989)
- Triiodothyronine inhibits the reaction [the compound affects memory] (PMID 29796989)
- the compound results in increased necrotic cell death, in Liver (PMID 34047416)
- syringic acid inhibits the reaction [the compound results in increased necrotic cell death], in Liver (PMID 34047416)
- Thyroxine inhibits the reaction [the compound results in increased necrotic cell death], in Liver (PMID 34047416)
- the compound results in increased negative regulation of apoptotic process, in Corpus Luteum (PMID 25298361)
- the compound results in increased negative regulation of catalase activity, in Placenta (PMID 36038036)
- the compound results in increased negative regulation of cell population proliferation, in Testis (PMID 36506574)
- thymoquinone inhibits the reaction [the compound results in increased negative regulation of cell population proliferation], in Testis (PMID 36506574)
- the compound results in increased negative regulation of long-term synaptic potentiation, in Dentate Gyrus (PMID 26606422)
- the compound results in increased negative regulation of peroxidase activity, in Hepatocytes, Cells, Cultured (PMID 25371773)
- the compound results in increased negative regulation of superoxide dismutase activity, in Placenta (PMID 36038036)
- the compound results in increased negative regulation of superoxide dismutase activity, in Serum (PMID 34234489)
- thymoquinone inhibits the reaction [the compound results in increased negative regulation of superoxide dismutase activity], in Serum (PMID 34234489)
- the compound results in increased negative regulation of testosterone secretion, in Serum (PMID 36506574)
- thymoquinone inhibits the reaction [the compound results in increased negative regulation of testosterone secretion], in Serum (PMID 36506574)
- [the compound results in decreased activity of TPO protein] which results in increased negative regulation of thyroid hormone generation, in Serum (PMID 31697382)
- the compound results in increased negative regulation of thyroid hormone generation, in Thyroid Gland (PMID 28973696)
- the compound results in increased negative regulation of thyroid hormone generation, in Serum (PMID 27216871, 34234489, 35101570)
- the compound results in increased negative regulation of thyroid hormone generation, in Thyroid Gland, Cell Line (PMID 39069214)
- [the compound results in increased negative regulation of thyroid hormone generation] which results in decreased abundance of Thyroxine, in Serum (PMID 27216871, 38070162)
- [the compound results in increased negative regulation of thyroid hormone generation] which results in decreased abundance of Triiodothyronine, in Serum (PMID 27216871, 31414343)
- thymoquinone inhibits the reaction [the compound results in increased negative regulation of thyroid hormone generation], in Serum (PMID 34234489)
- Thyroxine inhibits the reaction [the compound results in increased negative regulation of thyroid hormone generation], in Serum (PMID 35101570)
- xiaoluowan inhibits the reaction [the compound results in increased negative regulation of thyroid hormone generation], in Serum (PMID 35101570)
- the compound inhibits the reaction [Aminopropionitrile results in increased positive regulation of apoptotic process], in Aorta, Thoracic (PMID 33462684)
- the compound results in increased positive regulation of apoptotic process, in Testis (PMID 36506574)
- thymoquinone inhibits the reaction [the compound results in increased positive regulation of apoptotic process], in Testis (PMID 36506574)
- the compound results in increased positive regulation of ATP biosynthetic process, in Thyroid Gland, Cell Line (PMID 39069214)
- the compound results in increased positive regulation of catalase activity, in Serum (PMID 34234489)
- the compound inhibits the reaction [[Hydrogen Peroxide co-treated with Enzymes and Coenzymes] promotes the reaction [Flutamide results in increased positive regulation of cell death]], in Hepatocytes, Cells, Cultured (PMID 25371773)
- the compound results in increased positive regulation of cellular response to oxidative stress, in Hippocampus (PMID 31414343)
- the compound results in increased positive regulation of hippocampal neuron apoptotic process, in Hippocampus, Neurons (PMID 31885695)
- the compound inhibits the reaction [[Hydrogen Peroxide co-treated with Enzymes and Coenzymes] promotes the reaction [Flutamide results in decreased positive regulation of mitochondrial membrane potential]], in Hepatocytes, Cells, Cultured (PMID 25371773)
- the compound results in increased positive regulation of neuron apoptotic process, in Neurons (PMID 33603838, 34609722)
- the compound results in increased positive regulation of nitric oxide biosynthetic process, in Serum (PMID 34234489)
- thymoquinone promotes the reaction [the compound results in increased positive regulation of nitric oxide biosynthetic process], in Serum (PMID 34234489)
- the compound results in increased positive regulation of prolactin secretion, in Serum (PMID 27902923)
- the compound results in increased positive regulation of reactive oxygen species biosynthetic process, in Placenta (PMID 36038036)
- the compound results in increased positive regulation of response to oxidative stress, in Testis (PMID 36506574)
- the compound results in increased positive regulation of response to oxidative stress, in Decidua (PMID 36038036)
- the compound results in increased positive regulation of response to oxidative stress, in Chorionic Villi (PMID 36038036)
- thymoquinone inhibits the reaction [the compound results in increased positive regulation of response to oxidative stress], in Testis (PMID 36506574)
- the compound inhibits the reaction [Estradiol results in increased positive regulation of testosterone secretion], in Serum (PMID 35871495)
- the compound results in increased positive regulation of thyroid-stimulating hormone secretion, in Serum (PMID 25060363, 27902923, 34234489)
- the compound results in increased positive regulation of thyroid-stimulating hormone secretion, in Blood, Plasma (PMID 40023229)
- thymoquinone inhibits the reaction [the compound results in increased positive regulation of thyroid-stimulating hormone secretion], in Serum (PMID 34234489)
- Thyroxine inhibits the reaction [the compound results in increased positive regulation of thyroid-stimulating hormone secretion], in Serum (PMID 35101570)
- xiaoluowan inhibits the reaction [the compound results in increased positive regulation of thyroid-stimulating hormone secretion], in Serum (PMID 35101570)
- the compound inhibits the reaction [Monocrotaline promotes the reaction [Phenylephrine results in increased positive regulation of vasoconstriction]], in Pulmonary Artery (PMID 36942326)
- the compound affects protein modification process, in Heart Ventricles (PMID 23921912)
- the compound affects regulation of behavioral fear response, in Brain (PMID 27216871)
- [the compound affects regulation of thyroid hormone generation] which results in decreased abundance of Thyroxine, in Serum (PMID 30085217)
- [the compound affects regulation of thyroid hormone generation] which results in decreased abundance of Thyroxine, in Brain (PMID 30085217)
- [the compound affects regulation of thyroid hormone generation] which results in decreased abundance of Triiodothyronine, in Serum (PMID 30085217)
- [the compound affects regulation of thyroid hormone generation] which results in decreased abundance of Triiodothyronine, in Brain (PMID 30085217)
- the compound results in decreased regulation of thyroid-stimulating hormone secretion, in Blood, Plasma (PMID 40023229)
- the compound affects the reaction [Amodiaquine results in increased response to oxidative stress], in Hepatocytes, Cells (PMID 19059302)
- the compound affects the reaction [Estradiol affects response to oxidative stress], in Serum (PMID 35871495)
- the compound results in decreased superoxide dismutase activity, in Liver (PMID 34047416)
- the compound results in decreased superoxide dismutase activity, in Testis, Mitochondria (PMID 29896988)
- syringic acid inhibits the reaction [the compound results in decreased superoxide dismutase activity], in Liver (PMID 34047416)
- Thyroxine inhibits the reaction [the compound results in decreased superoxide dismutase activity], in Liver (PMID 34047416)
- the compound results in increased taurine metabolic process, in Thyroid Gland (PMID 39441382)
- [the compound results in increased taurine metabolic process] which results in increased abundance of Taurine, in Thyroid Gland (PMID 39441382)
- [the compound affects thyroid hormone generation] which results in decreased abundance of Thyroxine, in Serum (PMID 27902923)
- the compound results in decreased thyroid hormone generation, in Serum (PMID 27233481)
- Thyroxine inhibits the reaction [the compound results in decreased thyroid hormone generation], in Serum (PMID 27233481)
- haizao yuhu inhibits the reaction [[the compound affects thyroid hormone metabolic process] which results in decreased abundance of Thyroxine], in Serum (PMID 37295576)
- haizao yuhu inhibits the reaction [[the compound affects thyroid hormone metabolic process] which results in decreased abundance of Triiodothyronine], in Serum (PMID 37295576)
- the compound affects thyroid hormone metabolic process, in Serum (PMID 29896988, 34047416, 37295576)
- [the compound affects thyroid hormone metabolic process] which results in decreased abundance of Thyroxine, in Serum (PMID 25060363, 29896988, 34047416)
- [the compound affects thyroid hormone metabolic process] which results in decreased abundance of Thyroxine, in Liver (PMID 25060363)
- [the compound affects thyroid hormone metabolic process] which results in decreased abundance of Triiodothyronine, in Serum (PMID 29896988, 34047416, 37295576)
- syringic acid inhibits the reaction [[the compound affects thyroid hormone metabolic process] which results in decreased abundance of Thyroxine], in Serum (PMID 34047416)
- syringic acid inhibits the reaction [[the compound affects thyroid hormone metabolic process] which results in decreased abundance of Triiodothyronine], in Serum (PMID 34047416)
- Thyroxine inhibits the reaction [[the compound affects thyroid hormone metabolic process] which results in decreased abundance of Thyroxine], in Serum (PMID 34047416, 37295576)
- Thyroxine inhibits the reaction [[the compound affects thyroid hormone metabolic process] which results in decreased abundance of Triiodothyronine], in Serum (PMID 34047416, 37295576)
- the compound affects triglyceride metabolic process, in Liver (PMID 34047416)
- [the compound affects triglyceride metabolic process] which results in increased abundance of Arsenic Trioxide, in Liver (PMID 34047416)
- syringic acid inhibits the reaction [[the compound affects triglyceride metabolic process] which results in increased abundance of Arsenic Trioxide], in Liver (PMID 34047416)
- Thyroxine inhibits the reaction [[the compound affects triglyceride metabolic process] which results in increased abundance of Arsenic Trioxide], in Liver (PMID 34047416)
- the compound affects visual learning (PMID 29796989)
- the compound results in decreased visual learning (PMID 26606422)
- Triiodothyronine inhibits the reaction [the compound affects visual learning] (PMID 29796989)

Compound: Propylthiouracil (MeSH D011441)
